An enzyme

## Reaction
Hydrolysis of terminal, non-reducing alpha-D-galactose residues in alpha-D-galactosides, including galactose oligosaccharides, galactomannans and galactolipids

## Reactions in KEGG
Melibiose + H2O <=> D-Galactose + D-Glucose (R01101)
Raffinose + H2O <=> D-Galactose + Sucrose (R01103)
3-beta-D-Galactosyl-sn-glycerol + H2O <=> D-Galactose + Glycerol (R01104)
alpha-D-Galactosyl-(1->3)-1D-myo-inositol + H2O <=> myo-Inositol + D-Galactose (R01194)
Epimelibiose + H2O <=> D-Mannose + D-Galactose (R01329)
Melibiitol + H2O <=> D-Sorbitol + D-Galactose (R02926)
alpha-D-Galactosyl-(1->4)-beta-D-galactosyl-(1->4)-beta-D-glucosyl-(1<->1)-ceramide + H2O <=> D-Galactose + Lactosylceramide (R03618)
Stachyose + H2O <=> Raffinose + D-Galactose (R03634)
Digalactosylceramide + H2O <=> Galactosylceramide + D-Galactose (R04019)
Digalactosyl-diacylglycerol + H2O <=> 1,2-Diacyl-3-beta-D-galactosyl-sn-glycerol + D-Galactose (R04470)
D-Gal alpha 1->6D-Gal alpha 1->6D-Glucose + H2O <=> D-Galactose + Melibiose (R05549)
H2O + Globotriaosylceramide <=> D-Galactose + Lactosylceramide (R05961)
Raffinose + H2O <=> D-Galactose + Sucrose (R06070)
Melibiose + H2O <=> D-Galactose + D-Glucose (R06091)
Galactinol + H2O <=> myo-Inositol + D-Galactose (R06093)
Galabiosylceramide + H2O <=> Galactosylceramide + D-Galactose (R06094)
Manninotriose + H2O <=> D-Galactose + Melibiose (R06096)
Epimelibiose + H2O <=> D-Mannose + D-Galactose (R06142)
Stachyose + H2O <=> Raffinose + D-Galactose (R06152)

## Pathways
Galactose metabolism (map00052)
Glycerolipid metabolism (map00561)
Sphingolipid metabolism (map00600)
Glycosphingolipid biosynthesis - globo and isoglobo series (map00603)
Metabolic pathways (map01100)

This enzyme is alpha-galactosidase.
EC 3.2.1.22
Class: Hydrolases > Glycosylases > Glycosidases, i.e. enzymes that hydrolyse O- and S-glycosyl compounds
Systematic name: alpha-D-galactoside galactohydrolase
Also called: melibiase; alpha-D-galactosidase; alpha-galactosidase A; alpha-galactoside galactohydrolase

## Comment
Also hydrolyses alpha-D-fucosides.

## Orthologs
alpha-galactosidase (GLA, K01189): human GLA
alpha-galactosidase (galA, rafA, K07407): Arabidopsis AT3G56310, AGAL2, AGAL1
alpha-galactosidase (melA, K07406): E. coli melA

## History
EC 3.2.1.22 created 1961

## References
Suzuki H et al. Alpha-galactosidase from Mortierella vinacea. Crystallization and properties. J Biol Chem 245:781-6 (1970) PMID:5418105
Vidershain GIa and Beier EM. [Interrelation of alpha-D-fucosidase and alpha-D-galactosidase activities in man and animals] Dokl Akad Nauk SSSR 231:486-8 (1976) PMID:976079
